An enzyme

## Reaction
  salicylate + NADH + H+ + O2 = 2,5-dihydroxybenzoate + NAD+ + H2O

## Reactions in KEGG
  Salicylate + NADPH + Oxygen + H+ <=> 2,5-Dihydroxybenzoate + NADP+ + H2O (R07710)
  Salicylate + NADH + Oxygen + H+ <=> 2,5-Dihydroxybenzoate + NAD+ + H2O (R07709)

## Substrates
  salicylate; NADH; H+; O2

## Products
  2,5-dihydroxybenzoate; NAD+; H2O

## Pathways
  Naphthalene degradation (map00626)
  Metabolic pathways (map01100)
  Microbial metabolism in diverse environments (map01120)

Name of this enzyme: salicylate 5-hydroxylase
EC 1.14.13.172
Class: Oxidoreductases > Acting on paired donors, with incorporation or reduction of molecular oxygen > With NADH or NADPH as one donor, and incorporation of one atom of oxygen into the other donor
Systematic name: salicylate,NADH:oxygen oxidoreductase (5-hydroxylating)
Also called: nagG (gene name); nagH (gene name)

## Comment
  This enzyme, which was characterized from the bacterium Ralstonia sp. U2, comprises a multicomponent system, containing a reductase that is an iron-sulfur flavoprotein (FAD; EC 1.18.1.7, ferredoxin---NAD(P)+ reductase), an iron-sulfur oxygenase, and ferredoxin.

## Orthologs
  salicylate 5-hydroxylase small subunit (nagH, K18243)
  salicylate 5-hydroxylase large subunit (nagG, K18242)

## History
  EC 1.14.13.172 created 2013

## References
  Fuenmayor SL et al. A gene cluster encoding steps in conversion of naphthalene to gentisate in Pseudomonas sp. strain U2. J Bacteriol 180:2522-30 (1998) PMID:9573207
